SynGO synapse annotation of Stx7
GO-CAM causal activity model. Organism: Mus musculus.
Rationale: Figure 1E-F: Authors utilized a pHluorin reporter (super-ecliptic pHluorin: SEP) fused to the luminal C-terminal portions of Stx7 to image localization of Stx7 in cultured hippocampal neurons. Stx7-SEP exhibited unique behavior, i.e., stimulation at 10 Hz failed to elicit a clear fluorescence increase, while 40 Hz stimulation caused a robust increase up to ~40%. Figure 2: Exocytosis of Stx7-SEP vesicles requires HFS. Authors continuously monitored changes in SEP fluorescence at individual boutons with various stimulation frequencies ranging from 5 to 40 Hz at 5 min intervals. Unlike SypHy, which reliably exhibited a robust exocytotic fluorescence increase irrespective of stimulation frequency, Stx7-SEP hardly responded during 5 Hz or 10 Hz stimulation, while it showed robust fluorescence increases at 20 and 40 Hz in the same boutons. Authors conclude; "Our results collectively indicate that endosomal fusion supported by Stx7, presumably together with its cognate SNAREs, is responsible for generating a functionally distinct recycling pool of SVs". Experimental description: - Primary hippocampal cultures were prepared from embryonic day 16 ICR mice - pHluorin reporter (super-ecliptic pHluorin: SEP) fused to the luminal C-terminal portions of Stx7 - rabbit polyclonal anti-Stx7 antibody (BethylLaboratories; A304-512A), '"To generate recombinant proteins as standards for quantification analysis, Stx7-NTD (a.a. 1-149) and Syb2-ΔTMD (a.a. 1-94) (accession no. NM_009497.3) were amplified by PCR, and cloned into the BamHI site and SalI site of pGEX6P-1. Lentiviral vectors carrying mCherry and either scrambled shRNA (CCTAAGGTTAAGTCGCCCTCG), mouse Stx7 shRNA-#1 (CGATATGATTGACAGCATAGA), or mouse Stx7 shRNA-#2; (GAAGCTGATATTATGGACATT) were obtained from VectorBuilder Biotechnology Co. Ltd."

Annotated activities:
1. activity of Stx7 [PMID 34408265]
   part of: synaptic vesicle to endosome fusion [PMID 34408265]

Gene products: Stx7